# 3-Hydroxy-3-methylglutaryl-CoA Lyase Deficiency (SMP0000138, PW000063)

Organism: Homo sapiens
Category: Metabolite Pathway / Disease

## Description
3-Hydroxy-3-methylglutaryl-CoA lyase deficiency (3-Hydroxy-3-methylglutaric acidemia; Leucine metabolism, defect in, HMG-CoA lyase deficiency) is an autosomal recessive disease caused by a mutation in the HMGCL gene which codes for hydroxymethylglutaryl-CoA lyase. A deficiency in this enzyme results in accumulation of 3-hydroxymethylglutaric acid, 3-hydroxyisovaleric acid, 3-methylcrotonylglycine and 3-methylglutaconic acid (cis and trans form), and methylglutaric acid in urine; and ammonia in blood. Symptoms include cardiomyopathy, dehydration, hypotonia, lactic acidosis, and pancreatitis. Treatment includes a low-fat, low-protein, high-carbohydrate diet.

## Reactions and transport
1. Oxoglutaric acid + L-Leucine => Ketoleucine + L-Glutamic acid; enzyme: Branched-chain-amino-acid aminotransferase, cytosolic (BCAT1); EC 2.6.1.42; in Cytosol
2. 3-Hydroxyisovaleryl-CoA => Water + 3-Methylcrotonyl-CoA; enzyme: Enoyl-CoA hydratase, mitochondrial (ECHS1); EC 4.2.1.17; in Mitochondrion
3. Oxoglutaric acid + L-Valine => α-Ketoisovaleric acid + L-Glutamic acid; enzyme: Branched-chain-amino-acid aminotransferase, cytosolic (BCAT1); EC 2.6.1.42; in Cytosol
4. Oxoglutaric acid + L-Isoleucine => 3-Methyl-2-oxovaleric acid + L-Glutamic acid; enzyme: Branched-chain-amino-acid aminotransferase, cytosolic (BCAT1); EC 2.6.1.42; in Cytosol
5. Oxoglutaric acid + (S)-beta-Aminoisobutyric acid <=> L-Glutamic acid + (S)-Methylmalonic acid semialdehyde; enzyme: 4-aminobutyrate aminotransferase, mitochondrial (ABAT); in Mitochondrion
6. NAD + Water + (S)-Methylmalonic acid semialdehyde + Coenzyme A => Propionyl-CoA + Hydrogen carbonate + NADH; enzyme: Methylmalonate-semialdehyde dehydrogenase [acylating], mitochondrial (ALDH6A1); in Mitochondrion
7. Adenosine triphosphate + 3-Methylcrotonyl-CoA + Hydrogen carbonate => 3-Methylglutaconyl-CoA + Adenosine diphosphate; enzyme: Methylcrotonoyl-CoA carboxylase beta chain, mitochondrial (MCCC2), Methylcrotonoyl-CoA carboxylase subunit alpha, mitochondrial (MCCC1); EC 6.4.1.4; in Cytosol
8. Water + 3-Methylglutaconyl-CoA => 3-Hydroxy-3-methylglutaryl-CoA; enzyme: Methylglutaconyl-CoA hydratase, mitochondrial (AUH); EC 4.2.1.18; in Mitochondrion
9. 3-Hydroxy-3-methylglutaryl-CoA => Acetyl-CoA; enzyme: Hydroxymethylglutaryl-CoA lyase, mitochondrial (HMGCL); EC 4.1.3.4; in Mitochondrion
10. 2 Acetyl-CoA => Acetoacetyl-CoA + Coenzyme A; enzyme: Acetyl-CoA acetyltransferase, mitochondrial (ACAT1); EC 2.3.1.9; in Mitochondrion
11. Acetoacetyl-CoA + Water + Acetyl-CoA => Coenzyme A + 3-Hydroxy-3-methylglutaryl-CoA; enzyme: Hydroxymethylglutaryl-CoA synthase, mitochondrial (HMGCS2); EC 2.3.3.10; in Mitochondrion
12. 3-Hydroxy-3-methylglutaryl-CoA => Acetoacetic acid; enzyme: Hydroxymethylglutaryl-CoA lyase, mitochondrial (HMGCL); EC 4.1.3.4; in Mitochondrial Matrix
13. Adenosine triphosphate + Propionyl-CoA + Hydrogen carbonate => S-Methylmalonyl-CoA + Adenosine diphosphate + Phosphate; enzyme: Propionyl-CoA carboxylase beta chain, mitochondrial (PCCB), Propionyl-CoA carboxylase alpha chain, mitochondrial (PCCA); EC 6.4.1.3; in Mitochondrion
14. S-Methylmalonyl-CoA => R-Methylmalonyl-CoA; in Mitochondrion
15. R-Methylmalonyl-CoA => Succinyl-CoA; in Mitochondrion
16. Succinyl-CoA + Acetoacetic acid => Acetoacetyl-CoA + Succinic acid; enzyme: Succinyl-CoA:3-ketoacid coenzyme A transferase 1, mitochondrial (OXCT1); EC 2.8.3.5; in Mitochondrion
17. Water + (S)-Methylmalonic acid semialdehyde + Oxygen => Methylmalonic acid + Hydrogen peroxide; enzyme: Aldehyde oxidase (AOX1); in Mitochondrion
18. Methylmalonic acid => R-Methylmalonyl-CoA; in Mitochondrion
19. NAD + Water + (S)-Methylmalonic acid semialdehyde => Methylmalonic acid + NADH; enzyme: Aldehyde dehydrogenase, mitochondrial (ALDH2); EC 1.2.1.3; in Mitochondrion
20. 3-Methyl-2-oxovaleric acid + Thiamine pyrophosphate => Carbon dioxide + 2-Methyl-1-hydroxypropyl-ThPP; enzyme: 2-oxoisovalerate dehydrogenase (BCKDHB, BCKDHA); EC 1.2.4.4; in Mitochondrion
21. 2-Methyl-1-hydroxypropyl-ThPP => S-(2-Methylpropionyl)-dihydrolipoamide-E; in Mitochondrial Matrix
22. Coenzyme A + S-(2-Methylpropionyl)-dihydrolipoamide-E => Isobutyryl-CoA + Dihydrolipoamide; enzyme: Lipoamide acyltransferase component of branched-chain alpha-keto acid dehydrogenase complex, mitochondrial (DBT); EC 2.3.1.168; in Mitochondrion
23. Isobutyryl-CoA + electron-transfer flavoprotein => Reduced electron-transfer flavoprotein + Methacrylyl-CoA; enzyme: Short/branched chain specific acyl-CoA dehydrogenase, mitochondrial (ACADSB), Short-chain specific acyl-CoA dehydrogenase, mitochondrial (ACADS), Isobutyryl-CoA dehydrogenase, mitochondrial (ACAD8); EC 1.3.8.1; in Mitochondrion
24. Water + Methacrylyl-CoA => (S)-3-Hydroxyisobutyryl-CoA; enzyme: Enoyl-CoA hydratase, mitochondrial (ECHS1); EC 4.2.1.17; in Mitochondrion
25. Water + (S)-3-Hydroxyisobutyryl-CoA => Coenzyme A + (S)-3-Hydroxyisobutyric acid; enzyme: 3-hydroxyisobutyryl-CoA hydrolase, mitochondrial (HIBCH); EC 3.1.2.4; in Mitochondrion
26. NAD + (S)-3-Hydroxyisobutyric acid => (S)-Methylmalonic acid semialdehyde + Hydrogen Ion + NADH; enzyme: Enoyl-CoA hydratase, mitochondrial (ECHS1), 3-hydroxyisobutyrate dehydrogenase, mitochondrial (HIBADH); EC 1.1.1.31; in Mitochondrion
27. Isobutyryl-CoA + electron-transfer flavoprotein <=> Reduced electron-transfer flavoprotein + Methacrylyl-CoA; enzyme: Medium-chain specific acyl-CoA dehydrogenase, mitochondrial (ACADM); EC 1.3.8.7; in Mitochondrion
28. Dihydrolipoamide [Mitochondrion] + NAD [Mitochondrion] => Lipoamide [Mitochondrion] + NADH [Mitochondrial Matrix] + Hydrogen Ion [Mitochondrion]; enzyme: Dihydrolipoyl dehydrogenase E3 (DLD) in Mitochondrial Matrix; EC 1.8.1.4
29. Lipoamide => S-(2-Methylpropionyl)-dihydrolipoamide-E; enzyme: 2-oxoisovalerate dehydrogenase subunit beta, mitochondrial (BCKDHB), 2-oxoisovalerate dehydrogenase subunit alpha, mitochondrial (BCKDHA); EC 1.2.4.4; in Mitochondrial Matrix
30. Lipoamide + 2-Methyl-1-hydroxypropyl-ThPP => Thiamine pyrophosphate + S-(2-Methylbutanoyl)-dihydrolipoamide; enzyme: 2-oxoisovalerate dehydrogenase subunit beta, mitochondrial (BCKDHB), 2-oxoisovalerate dehydrogenase subunit alpha, mitochondrial (BCKDHA); EC 1.2.4.4; in Cytosol
31. Coenzyme A + S-(2-Methylbutanoyl)-dihydrolipoamide => 2-Methylbutyryl-CoA + Dihydrolipoamide; enzyme: Lipoamide acyltransferase component of branched-chain alpha-keto acid dehydrogenase complex, mitochondrial (DBT); EC 2.3.1.168; in Mitochondrion
32. 2-Methylbutyryl-CoA + electron-transfer flavoprotein => Tiglyl-CoA + Reduced electron-transfer flavoprotein; enzyme: Short/branched chain specific acyl-CoA dehydrogenase, mitochondrial (ACADSB), Short-chain specific acyl-CoA dehydrogenase, mitochondrial (ACADS); EC 1.3.8.1; in Mitochondrion
33. Water + Tiglyl-CoA => 2-Methyl-3-hydroxybutyryl-CoA; enzyme: Enoyl-CoA hydratase, mitochondrial (ECHS1); EC 4.2.1.17; in Mitochondrion
34. NAD + 2-Methyl-3-hydroxybutyryl-CoA <=> 2-Methylacetoacetyl-CoA + NADH; enzyme: 3-hydroxyacyl-CoA dehydrogenase type-2 (HSD17B10); in Mitochondrion
35. Coenzyme A + 2-Methylacetoacetyl-CoA => Propionyl-CoA + Acetyl-CoA; enzyme: 3-ketoacyl-CoA thiolase, mitochondrial (ACAA2); EC 2.3.1.16; in Mitochondrion
36. 2-Methylbutyryl-CoA + electron-transfer flavoprotein <=> Tiglyl-CoA + Reduced electron-transfer flavoprotein; enzyme: Medium-chain specific acyl-CoA dehydrogenase, mitochondrial (ACADM); EC 1.3.8.7; in Mitochondrion
37. α-Ketoisovaleric acid + Thiamine pyrophosphate => Carbon dioxide + 2-Methyl-1-hydroxypropyl-ThPP; enzyme: 2-oxoisovalerate dehydrogenase (BCKDHA, BCKDHB); EC 1.2.4.4; in Cytosol
38. Ketoleucine + Thiamine pyrophosphate => Carbon dioxide + 3-Methyl-1-hydroxybutyl-ThPP; enzyme: 2-oxoisovalerate dehydrogenase (BCKDHB, BCKDHA); EC 1.2.4.4; in Mitochondrion
39. 3-Methyl-1-hydroxybutyl-ThPP + 2-Methyl-1-hydroxypropyl-ThPP => Thiamine pyrophosphate; enzyme: 2-oxoisovalerate dehydrogenase subunit alpha, mitochondrial (BCKDHA), 2-oxoisovalerate dehydrogenase subunit beta, mitochondrial (BCKDHB); EC 1.2.4.4; in Mitochondrial Matrix
40. 3-Methyl-1-hydroxybutyl-ThPP + Lipoamide => S-(3-Methylbutanoyl)-dihydrolipoamide-E; enzyme: 2-oxoisovalerate dehydrogenase subunit alpha, mitochondrial (BCKDHA), 2-oxoisovalerate dehydrogenase subunit beta, mitochondrial (BCKDHB); EC 1.2.4.4; in Mitochondrial Matrix
41. S-(3-Methylbutanoyl)-dihydrolipoamide-E + Coenzyme A => Isovaleryl-CoA + Dihydrolipoamide; enzyme: Lipoamide acyltransferase component of branched-chain alpha-keto acid dehydrogenase complex, mitochondrial (DBT); EC 2.3.1.168; in Mitochondrion
42. electron-transfer flavoprotein + Isovaleryl-CoA => Reduced electron-transfer flavoprotein + 3-Methylcrotonyl-CoA; enzyme: Isovaleryl-CoA dehydrogenase, mitochondrial (IVD); EC 1.3.8.4; in Mitochondrion
43. electron-transfer flavoprotein + Isovaleryl-CoA <=> Reduced electron-transfer flavoprotein + 3-Methylcrotonyl-CoA; enzyme: Medium-chain specific acyl-CoA dehydrogenase, mitochondrial (ACADM); EC 1.3.8.7; in Mitochondrion

## Linked pathways
Pyrimidine Metabolism (SMP0000046) via (S)-beta-Aminoisobutyric acid; Citric Acid Cycle (SMP0000057) via Acetyl-CoA, Succinyl-CoA; Propanoate Metabolism (SMP0000016) via Propionyl-CoA

## Proteins
3-hydroxyisobutyrate dehydrogenase, mitochondrial (HIBADH, P31937); Enoyl-CoA hydratase, mitochondrial (ECHS1, P30084); Isovaleryl-CoA dehydrogenase, mitochondrial (IVD, P26440); Medium-chain specific acyl-CoA dehydrogenase, mitochondrial (ACADM, P11310); Short-chain specific acyl-CoA dehydrogenase, mitochondrial (ACADS, P16219); Aldehyde oxidase (AOX1, Q06278); 3-hydroxyacyl-CoA dehydrogenase type-2 (HSD17B10, Q99714); Short/branched chain specific acyl-CoA dehydrogenase, mitochondrial (ACADSB, P45954); Methylmalonate-semialdehyde dehydrogenase [acylating], mitochondrial (ALDH6A1, Q02252); Dihydrolipoyl dehydrogenase, mitochondrial (DLD, P09622); Aldehyde dehydrogenase, mitochondrial (ALDH2, P05091); Hydroxymethylglutaryl-CoA lyase, mitochondrial (HMGCL, P35914); Branched-chain-amino-acid aminotransferase, cytosolic (BCAT1, P54687); 2-oxoisovalerate dehydrogenase subunit alpha, mitochondrial (BCKDHA, P12694); 2-oxoisovalerate dehydrogenase subunit beta, mitochondrial (BCKDHB, P21953); 3-ketoacyl-CoA thiolase, mitochondrial (ACAA2, P42765); Hydroxymethylglutaryl-CoA synthase, mitochondrial (HMGCS2, P54868); Acetyl-CoA acetyltransferase, mitochondrial (ACAT1, P24752); Methylcrotonoyl-CoA carboxylase subunit alpha, mitochondrial (MCCC1, Q96RQ3); Methylcrotonoyl-CoA carboxylase beta chain, mitochondrial (MCCC2, Q9HCC0); 4-aminobutyrate aminotransferase, mitochondrial (ABAT, P80404); Propionyl-CoA carboxylase alpha chain, mitochondrial (PCCA, P05165); Propionyl-CoA carboxylase beta chain, mitochondrial (PCCB, P05166); Succinyl-CoA:3-ketoacid coenzyme A transferase 1, mitochondrial (OXCT1, P55809); 3-hydroxyisobutyryl-CoA hydrolase, mitochondrial (HIBCH, Q6NVY1); Isobutyryl-CoA dehydrogenase, mitochondrial (ACAD8, Q9UKU7); Methylglutaconyl-CoA hydratase, mitochondrial (AUH, Q13825); Lipoamide acyltransferase component of branched-chain alpha-keto acid dehydrogenase complex, mitochondrial (DBT, P11182)

## Metabolites
(S)-3-Hydroxyisobutyric acid; (S)-3-Hydroxyisobutyryl-CoA; (S)-Methylmalonic acid semialdehyde; (S)-beta-Aminoisobutyric acid; 2-Methyl-1-hydroxypropyl-ThPP; 2-Methyl-3-hydroxybutyryl-CoA; 2-Methylacetoacetyl-CoA; 2-Methylbutyryl-CoA; 3-Hydroxy-3-methylglutaryl-CoA; 3-Hydroxyisovaleryl-CoA; 3-Methyl-1-hydroxybutyl-ThPP; 3-Methyl-2-oxovaleric acid; 3-Methylcrotonyl-CoA; 3-Methylglutaconyl-CoA; Acetoacetic acid; Acetoacetyl-CoA; Acetyl-CoA; Adenosine diphosphate; Adenosine triphosphate; Carbon dioxide; Coenzyme A; Dihydrolipoamide; Hydrogen Ion; Hydrogen carbonate; Hydrogen peroxide; Isobutyryl-CoA; Isovaleryl-CoA; Ketoleucine; L-Glutamic acid; L-Isoleucine; L-Leucine; L-Valine; Lipoamide; Methacrylyl-CoA; Methylmalonic acid; NAD; NADH; Oxoglutaric acid; Oxygen; Phosphate; Propionyl-CoA; R-Methylmalonyl-CoA; Reduced electron-transfer flavoprotein; S-(2-Methylbutanoyl)-dihydrolipoamide; S-(2-Methylpropionyl)-dihydrolipoamide-E; S-(3-Methylbutanoyl)-dihydrolipoamide-E; S-Methylmalonyl-CoA; Succinic acid; Succinyl-CoA; Thiamine pyrophosphate; Tiglyl-CoA; Water; electron-transfer flavoprotein; α-Ketoisovaleric acid

## References
PMID 2116546, PMID 1000872, PMID 11129331, PMID 8440722, PMID 9817922, PMID 21104317, PMID 22326532, PMID 2365818, PMID 8651316, PMID 21844576, PMID 1420356, PMID 14702039, PMID 8406489, PMID 3693355